Secondary metabolic pathways
Evolution of the fruit endocarp: molecular mechanisms underlying adaptations in seed protection and dispersal strategies. Chris Dardick, et al. Front Plant Sci. 2014;5:284. PMC4070412, F4

Secondary metabolic pathways. Diagram showing the enzymes in the phenylpropanoid pathway (PAL, phenylalanine ammonia lyase; C4H, cinnamic acid 4-hydroxylase; 4CL,4-coumarate:coenzyme A ligase) which produces the precursor products for lignin (HCT, hydroxycinnamoyl-CoA shikimate/quinate hydroxycinnamoyl transferase; C3H, 4-coumarate 3 –hydroxylase; COMT, caffeic acid O-methyltransferase; CCoAOMT, Caffeoyl CoA O-methyltransferase; F5H, ferulate 5-hydroxylase; CAD, cinnamyl alcohol dehydrogenase; POX, peroxidase; LACC, laccase). Steps in phenylpropanoid and ligin pathways that give rise to other secondary metabolism products are indicated.
